Curated chemical-gene interactions, Comparative Toxicogenomics Database
Organism: Homo sapiens

The compound results in decreased activity of protein:
- PTPN1 (PMID 20075852)

Interactions in context:
- the compound inhibits the reaction [[Palmitic Acid co-treated with Oleic Acid] results in increased expression of ATF6 mRNA] (PMID 32369900)
- the compound inhibits the reaction [[Palmitic Acid co-treated with Oleic Acid] results in increased expression of BAX mRNA] (PMID 32369900)
- the compound inhibits the reaction [[Palmitic Acid co-treated with Oleic Acid] results in decreased expression of BCL2 mRNA] (PMID 32369900)
- the compound inhibits the reaction [[Palmitic Acid co-treated with Oleic Acid] results in increased expression of CASP3 mRNA] (PMID 32369900)
- the compound inhibits the reaction [[Palmitic Acid co-treated with Oleic Acid] results in increased expression of CASP9 mRNA] (PMID 32369900)
- the compound inhibits the reaction [[Palmitic Acid co-treated with Oleic Acid] results in increased expression of CDKN1A mRNA] (PMID 32369900)
- the compound inhibits the reaction [[Palmitic Acid co-treated with Oleic Acid] results in increased expression of DDIT3 mRNA] (PMID 32369900)
- the compound inhibits the reaction [[Palmitic Acid co-treated with Oleic Acid] results in increased expression of EIF2AK3 mRNA] (PMID 32369900)
- the compound inhibits the reaction [[Palmitic Acid co-treated with Oleic Acid] results in increased expression of ERN1 mRNA] (PMID 32369900)
- the compound inhibits the reaction [[Palmitic Acid co-treated with Oleic Acid] results in increased expression of FIS1 mRNA] (PMID 32369900)
- the compound promotes the reaction [INS protein results in increased phosphorylation of INSR protein] (PMID 20075852)
- the compound inhibits the reaction [[Palmitic Acid co-treated with Oleic Acid] results in increased expression of MFF mRNA] (PMID 32369900)
- the compound inhibits the reaction [[Palmitic Acid co-treated with Oleic Acid] results in decreased expression of MFN1 mRNA] (PMID 32369900)
- the compound inhibits the reaction [[Palmitic Acid co-treated with Oleic Acid] results in decreased expression of PINK1 mRNA] (PMID 32369900)
- the compound binds to and results in decreased activity of PTPN1 protein (PMID 24845231)
- the compound inhibits the reaction [[Palmitic Acid co-treated with Oleic Acid] results in increased expression of TP53 mRNA] (PMID 32369900)
- the compound inhibits the reaction [[Palmitic Acid co-treated with Oleic Acid] results in increased splicing of XBP1 mRNA] (PMID 32369900)

Effects on cell and tissue processes:
- [the compound results in decreased activity of PTPN1 protein] which results in increased cell migration, in Ovary, Epithelial Cells, Cell Line, Tumor (PMID 23814047)
- [the compound results in decreased activity of PTPN1 protein] which results in increased cell population proliferation, in Ovary, Epithelial Cells, Cell Line, Tumor (PMID 23814047)
- the compound results in decreased ERBB2 signaling pathway, in Breast, Cell Line, Tumor (PMID 24845231)
- the compound inhibits the reaction [[Palmitic Acid co-treated with Oleic Acid] results in increased mitochondrial fission], in Hep G2 Cells, Mitochondria (PMID 32369900)
- the compound inhibits the reaction [[Palmitic Acid co-treated with Oleic Acid] results in decreased mitochondrial fusion], in Hep G2 Cells, Mitochondria (PMID 32369900)
- the compound inhibits the reaction [[Palmitic Acid co-treated with Oleic Acid] results in increased positive regulation of apoptotic process], in Hep G2 Cells (PMID 32369900)
- the compound inhibits the reaction [[Palmitic Acid co-treated with Oleic Acid] results in increased positive regulation of cysteine-type endopeptidase activity involved in apoptotic process], in Hep G2 Cells (PMID 32369900)
- the compound inhibits the reaction [[[Palmitic Acid co-treated with Oleic Acid] results in increased positive regulation of reactive oxygen species biosynthetic process] which results in increased abundance of Reactive Oxygen Species], in Hep G2 Cells (PMID 32369900)
- [the compound affects regulation of amyloid-beta formation] which results in decreased activity of APP protein alternative form, in Cell Line, Tumor (PMID 30644384)
- the compound affects regulation of amyloid fibril formation, in Cell Line, Tumor (PMID 30644384)
- the compound inhibits the reaction [[Palmitic Acid co-treated with Oleic Acid] affects regulation of mitochondrial membrane permeability involved in apoptotic process], in Hep G2 Cells, Mitochondria (PMID 32369900)

Compound: 3-N-1(spermine)-7, 24-dihydroxy-5-cholestane 24-sulfate (MeSH C441128)
